temocaprilat
Homo sapiens, Comparative Toxicogenomics Database, MeSH C069156

Interactions in context:
- CES1 protein results in increased chemical synthesis of temocaprilat (PMID 15908471)
